Organism: Homo sapiens
Source: UniProt keyword, keyword

Members (17476):
1. INAFM2, INAVA, INCENP, INF2, ING1, ING2, ING3, ING4, ING5, INHA, INHBA, INHBB, INHBC, INHBE, INIP, INKA1, INKA2, INMT, INO80, INO80B, INO80C, INO80D, INO80E, INPP1, INPP4A, INPP4B, INPP5A, INPP5B, INPP5D, INPP5E, INPP5F, INPP5J, INPP5K, INPPL1, INS, INS-IGF2, INSC, INSIG1, INSIG2, INSL3, INSL4, INSL5, INSL6, INSM1, INSM2, INSR, INSRR, INSYN2A, INSYN2B, INTS1
2. INTS10, INTS11, INTS12, INTS13, INTS14, INTS15, INTS2, INTS3, INTS4, INTS5, INTS6, INTS6L, INTS7, INTS8, INTS9, INTU, INVS, IP6K1, IP6K2, IPMK, IPO11, IPO13, IPO4, IPO5, IPO7, IPO8, IPO9, IPP, IPPK, IQCA1, IQCA1L, IQCB1, IQCC, IQCD, IQCE, IQCF1, IQCF3, IQCF5, IQCF6, IQCG, IQCH, IQCK, IQCN, IQGAP1, IQGAP2, IQGAP3, IQSEC1, IQSEC2, IQSEC3, IQUB
3. IRAG1, IRAG2, IRAK1, IRAK1BP1, IRAK2, IRAK3, IRAK4, IREB2, IRF1, IRF2, IRF2BP1, IRF2BP2, IRF2BPL, IRF3, IRF4, IRF5, IRF6, IRF7, IRF8, IRF9, IRGC, IRGQ, IRS1, IRS2, IRS4, IRX1, IRX2, IRX3, IRX4, IRX5, IRX6, ISCA1, ISCA2, ISCU, ISG15, ISG20, ISG20L2, ISL1, ISL2, ISLR, ISLR2, ISM1, ISM2, ISOC1, ISOC2, IST1, ISY1, ISYNA1, ITCH, ITFG1
4. ITFG2, ITGA1, ITGA10, ITGA11, ITGA2, ITGA2B, ITGA3, ITGA4, ITGA5, ITGA6, ITGA7, ITGA8, ITGA9, ITGAD, ITGAE, ITGAL, ITGAM, ITGAV, ITGAX, ITGB1, ITGB1BP1, ITGB1BP2, ITGB2, ITGB3, ITGB3BP, ITGB4, ITGB5, ITGB6, ITGB7, ITGB8, ITGBL1, ITIH1, ITIH2, ITIH3, ITIH4, ITIH5, ITIH6, ITK, ITLN1, ITLN2, ITM2A, ITM2B, ITM2C, ITPA, ITPK1, ITPKA, ITPKB, ITPKC, ITPR1, ITPR2
5. ITPR3, ITPRID1, ITPRID2, ITPRIP, ITPRIPL1, ITPRIPL2, ITSN1, ITSN2, IVD, IVL, IVNS1ABP, IWS1, IYD, IZUMO1, IZUMO1R, IZUMO2, IZUMO3, IZUMO4, JADE1, JADE2, JADE3, JAG1, JAG2, JAGN1, JAK1, JAK2, JAK3, JAKMIP1, JAKMIP2, JAKMIP3, JAM2, JAM3, JAML, JARID2, JAZF1, JCAD, JCHAIN, JDP2, JHY, JKAMP, JMJD1C, JMJD4, JMJD6, JMJD7, JMJD8, JMY, JOSD1, JOSD2, JPH1, JPH2
6. JPH3, JPH4, JPT1, JPT2, JRK, JRKL, JSRP1, JTB, JUN, JUNB, JUND, JUP, KALRN, KANK1, KANK2, KANK3, KANK4, KANSL1, KANSL1L, KANSL2, KANSL3, KARS1, KASH5, KAT14, KAT2A, KAT2B, KAT5, KAT6A, KAT6B, KAT7, KAT8, KATNA1, KATNAL1, KATNAL2, KATNB1, KATNBL1, KATNIP, KAZALD1, KAZN, KBTBD11, KBTBD12, KBTBD13, KBTBD2, KBTBD3, KBTBD4, KBTBD6, KBTBD7, KBTBD8, KCMF1, KCNA1
7. KCNA2, KCNA3, KCNA4, KCNA5, KCNA6, KCNA7, KCNAB1, KCNAB2, KCNAB3, KCNB1, KCNB2, KCNC1, KCNC2, KCNC3, KCNC4, KCND1, KCND2, KCND3, KCNE2, KCNE3, KCNE4, KCNF1, KCNG1, KCNG3, KCNH1, KCNH2, KCNH3, KCNH5, KCNH6, KCNH7, KCNH8, KCNIP1, KCNIP2, KCNIP3, KCNIP4, KCNJ1, KCNJ10, KCNJ11, KCNJ13, KCNJ14, KCNJ15, KCNJ16, KCNJ2, KCNJ3, KCNJ4, KCNJ5, KCNJ6, KCNJ8, KCNJ9, KCNK1
8. KCNK10, KCNK13, KCNK17, KCNK2, KCNK3, KCNK4, KCNK5, KCNK6, KCNMA1, KCNMB1, KCNMB4, KCNN1, KCNN2, KCNN3, KCNN4, KCNQ1, KCNQ2, KCNQ3, KCNQ4, KCNQ5, KCNRG, KCNS2, KCNS3, KCNT1, KCNT2, KCNU1, KCNV1, KCNV2, KCP, KCT2, KCTD1, KCTD10, KCTD11, KCTD12, KCTD13, KCTD14, KCTD15, KCTD16, KCTD17, KCTD18, KCTD19, KCTD2, KCTD20, KCTD21, KCTD3, KCTD4, KCTD5, KCTD6, KCTD7, KCTD8
9. KCTD9, KDELR1, KDELR2, KDELR3, KDF1, KDM1A, KDM1B, KDM2A, KDM2B, KDM3A, KDM3B, KDM4A, KDM4B, KDM4C, KDM4D, KDM5A, KDM5B, KDM5C, KDM5D, KDM6A, KDM6B, KDM7A, KDM8, KDR, KDSR, KEAP1, KEL, KERA, KGD4, KHDC1, KHDC1L, KHDC3L, KHDC4, KHDRBS1, KHDRBS2, KHDRBS3, KHK, KHNYN, KHSRP, KIAA0040, KIAA0232, KIAA0319, KIAA0319L, KIAA0408, KIAA0513, KIAA0586, KIAA0753, KIAA0825, KIAA0930, KIAA1143
10. KIAA1191, KIAA1210, KIAA1217, KIAA1328, KIAA1549, KIAA1549L, KIAA1586, KIAA1614, KIAA1671, KIAA1755, KIAA1958, KIAA2012, KIAA2013, KICS2, KIDINS220, KIF11, KIF12, KIF13A, KIF13B, KIF14, KIF15, KIF16B, KIF17, KIF18A, KIF18B, KIF19, KIF1A, KIF1B, KIF1C, KIF20A, KIF20B, KIF21A, KIF21B, KIF22, KIF23, KIF24, KIF26A, KIF26B, KIF27, KIF2A, KIF2B, KIF2C, KIF3A, KIF3B, KIF3C, KIF4A, KIF4B, KIF5A, KIF5B, KIF5C
11. KIF6, KIF7, KIF9, KIFAP3, KIFBP, KIFC1, KIFC2, KIFC3, KIN, KIR2DL4, KIR3DL1, KIR3DL2, KIR3DL3, KIR3DX1, KIRREL1, KIRREL2, KIRREL3, KISS1, KIT, KITLG, KIZ, KL, KLB, KLC1, KLC2, KLC3, KLC4, KLF1, KLF10, KLF11, KLF12, KLF13, KLF14, KLF15, KLF16, KLF17, KLF2, KLF3, KLF4, KLF5, KLF6, KLF7, KLF8, KLF9, KLHDC1, KLHDC10, KLHDC2, KLHDC3, KLHDC4, KLHDC7A
12. KLHDC7B, KLHDC8A, KLHDC8B, KLHDC9, KLHL1, KLHL10, KLHL11, KLHL12, KLHL13, KLHL14, KLHL15, KLHL17, KLHL18, KLHL2, KLHL20, KLHL21, KLHL22, KLHL23, KLHL24, KLHL25, KLHL26, KLHL28, KLHL29, KLHL3, KLHL30, KLHL31, KLHL32, KLHL33, KLHL34, KLHL36, KLHL4, KLHL40, KLHL41, KLHL42, KLHL5, KLHL6, KLHL7, KLHL8, KLHL9, KLK1, KLK10, KLK11, KLK12, KLK13, KLK14, KLK15, KLK2, KLK3, KLK4, KLK5
13. KLK6, KLK7, KLK8, KLK9, KLKB1, KLRB1, KLRC1, KLRC2, KLRD1, KLRF1, KLRG1, KLRG2, KLRK1, KMO, KMT2A, KMT2B, KMT2C, KMT2D, KMT2E, KMT5A, KMT5B, KMT5C, KNDC1, KNG1, KNL1, KNOP1, KNSTRN, KNTC1, KPLCE, KPNA1, KPNA2, KPNA3, KPNA4, KPNA5, KPNA6, KPNA7, KPNB1, KPRP, KPTN, KRAS, KRBA1, KRBA2, KRBOX1, KRBOX4, KRBOX5, KRCC1, KREMEN1, KREMEN2, KRI1, KRIT1
14. KRR1, KRT1, KRT10, KRT12, KRT13, KRT14, KRT15, KRT16, KRT17, KRT18, KRT19, KRT2, KRT20, KRT222, KRT23, KRT24, KRT25, KRT26, KRT27, KRT28, KRT3, KRT31, KRT32, KRT33A, KRT33B, KRT34, KRT35, KRT36, KRT37, KRT38, KRT39, KRT4, KRT40, KRT5, KRT6A, KRT6B, KRT6C, KRT7, KRT71, KRT72, KRT73, KRT74, KRT75, KRT76, KRT77, KRT78, KRT79, KRT8, KRT80, KRT81
15. KRT82, KRT83, KRT84, KRT85, KRT86, KRT87P, KRT9, KRTAP1-1, KRTAP1-3, KRTAP1-5, KRTAP10-10, KRTAP10-11, KRTAP10-12, KRTAP10-3, KRTAP10-4, KRTAP10-7, KRTAP10-8, KRTAP10-9, KRTAP11-1, KRTAP12-1, KRTAP12-2, KRTAP12-3, KRTAP13-1, KRTAP13-2, KRTAP13-4, KRTAP16-1, KRTAP17-1, KRTAP19-1, KRTAP19-5, KRTAP20-2, KRTAP21-2, KRTAP24-1, KRTAP26-1, KRTAP29-1, KRTAP3-1, KRTAP4-1, KRTAP4-11, KRTAP4-2, KRTAP4-3, KRTAP4-4, KRTAP4-5, KRTAP4-6, KRTAP4-7, KRTAP4-8, KRTAP4-9, KRTAP5-1, KRTAP5-2, KRTAP5-3, KRTAP5-4, KRTAP5-5
16. KRTAP5-6, KRTAP5-7, KRTAP5-8, KRTAP5-9, KRTAP7-1, KRTAP9-1, KRTAP9-2, KRTAP9-3, KRTAP9-4, KRTAP9-6, KRTAP9-7, KRTAP9-9, KRTCAP2, KRTCAP3, KRTDAP, KSR1, KSR2, KTI12, KTN1, KXD1, KYAT1, KYAT3, KYNU, L1CAM, L1RE1, L1TD1, L2HGDH, L3HYPDH, L3MBTL1, L3MBTL2, L3MBTL3, L3MBTL4, LACC1, LACRT, LACTB, LACTB2, LACTBL1, LAD1, LAG3, LAGE3, LAIR1, LAIR2, LALBA, LAMA1, LAMA2, LAMA3, LAMA4, LAMA5, LAMB1, LAMB2
17. LAMB3, LAMB4, LAMC1, LAMC2, LAMC3, LAMP1, LAMP2, LAMP3, LAMP5, LAMTOR1, LAMTOR2, LAMTOR3, LAMTOR4, LAMTOR5, LANCL1, LANCL2, LANCL3, LAP3, LAPTM4A, LAPTM4B, LAPTM5, LARGE1, LARGE2, LARP1, LARP1B, LARP4, LARP4B, LARP6, LARP7, LARS1, LARS2, LAS1L, LAS2, LASP1, LAT, LAT2, LATS1, LATS2, LAX1, LAYN, LBH, LBHD1, LBHD2, LBP, LBR, LBX1, LCA5, LCA5L, LCAT, LCE1A
18. LCE1D, LCE1F, LCE2A, LCE3A, LCE3C, LCE3D, LCE3E, LCE5A, LCE6A, LCK, LCLAT1, LCMT1, LCMT2, LCN1, LCN15, LCN2, LCOR, LCORL, LCP1, LCP2, LCT, LCTL, LDAF1, LDAH, LDB1, LDB2, LDB3, LDHA, LDHAL6A, LDHAL6B, LDHB, LDHC, LDHD, LDLR, LDLRAD1, LDLRAD2, LDLRAD3, LDLRAD4, LDLRAP1, LDOC1, LECT2, LEF1, LEFTY1, LEFTY2, LEG1, LELP1, LEMD1, LEMD2, LEMD3, LENG1
19. LENG8, LENG9, LEO1, LEP, LEPR, LEPROT, LEPROTL1, LETM1, LETM2, LETMD1, LFNG, LGALS1, LGALS12, LGALS13, LGALS14, LGALS2, LGALS3, LGALS3BP, LGALS4, LGALS7B, LGALS8, LGALS9, LGALS9B, LGALSL, LGI1, LGI2, LGI3, LGI4, LGMN, LGR4, LGR5, LGR6, LGSN, LHB, LHFPL1, LHFPL2, LHFPL3, LHFPL4, LHFPL6, LHPP, LHX1, LHX2, LHX3, LHX4, LHX5, LHX8, LHX9, LIAS, LIAT1, LIF
20. LIFR, LIG1, LIG3, LIG4, LILRA1, LILRA2, LILRA3, LILRA4, LILRA5, LILRA6, LILRB1, LILRB2, LILRB3, LILRB4, LILRB5, LIMA1, LIMCH1, LIMD1, LIMD2, LIME1, LIMK1, LIMK2, LIMS1, LIMS2, LIN28A, LIN28B, LIN37, LIN52, LIN54, LIN7A, LIN7B, LIN7C, LIN9, LINC00473, LINC00526, LINC02693, LINC03040, LINGO1, LINGO2, LINGO3, LINS1, LIPA, LIPC, LIPE, LIPF, LIPG, LIPH, LIPI, LIPK, LIPN
21. LIPT1, LIPT2, LITAF, LIX1L, LKAAEAR1, LLGL1, LLGL2, LLPH, LMAN1, LMAN2, LMAN2L, LMBR1, LMBR1L, LMBRD1, LMBRD2, LMCD1, LMF1, LMF2, LMLN, LMNA, LMNB1, LMNB2, LMNTD1, LMNTD2, LMO1, LMO2, LMO3, LMO4, LMO7, LMOD1, LMOD2, LMOD3, LMTK2, LMTK3, LMX1A, LMX1B, LNP1, LNPEP, LNPK, LNX1, LNX2, LONP1, LONP2, LONRF1, LONRF2, LONRF3, LORICRIN, LOX, LOXL1, LOXL2
22. LOXL3, LOXL4, LPA, LPAL2, LPAR1, LPAR2, LPAR3, LPAR5, LPAR6, LPCAT1, LPCAT2, LPCAT3, LPCAT4, LPGAT1, LPIN1, LPIN2, LPIN3, LPL, LPO, LPP, LPXN, LRAT, LRATD1, LRATD2, LRBA, LRCH1, LRCH2, LRCH3, LRCH4, LRCOL1, LRFN1, LRFN2, LRFN3, LRFN4, LRFN5, LRG1, LRGUK, LRIF1, LRIG1, LRIG2, LRIG3, LRIT1, LRIT2, LRIT3, LRMDA, LRP1, LRP10, LRP11, LRP12, LRP1B
23. LRP2, LRP2BP, LRP3, LRP4, LRP5, LRP6, LRP8, LRPAP1, LRPPRC, LRR1, LRRC1, LRRC10, LRRC10B, LRRC14, LRRC14B, LRRC15, LRRC17, LRRC18, LRRC19, LRRC2, LRRC20, LRRC23, LRRC24, LRRC25, LRRC26, LRRC28, LRRC3, LRRC31, LRRC32, LRRC34, LRRC36, LRRC37A, LRRC37A2, LRRC37A3, LRRC37B, LRRC38, LRRC39, LRRC3B, LRRC4, LRRC40, LRRC41, LRRC42, LRRC43, LRRC45, LRRC46, LRRC47, LRRC49, LRRC4B, LRRC4C, LRRC51
24. LRRC52, LRRC55, LRRC56, LRRC57, LRRC58, LRRC59, LRRC61, LRRC63, LRRC66, LRRC7, LRRC70, LRRC71, LRRC72, LRRC73, LRRC74A, LRRC74B, LRRC75A, LRRC8A, LRRC8B, LRRC8C, LRRC8D, LRRC8E, LRRC9, LRRCC1, LRRD1, LRRFIP1, LRRFIP2, LRRIQ1, LRRIQ3, LRRIQ4, LRRK1, LRRK2, LRRN1, LRRN2, LRRN3, LRRN4, LRRN4CL, LRRTM1, LRRTM2, LRRTM3, LRRTM4, LRSAM1, LRTM2, LRWD1, LSAMP, LSG1, LSM1, LSM10, LSM11, LSM12
25. LSM14A, LSM14B, LSM2, LSM3, LSM4, LSM5, LSM6, LSM7, LSM8, LSMEM1, LSP1, LSR, LSS, LST1, LTA, LTA4H, LTB, LTB4R, LTB4R2, LTBP1, LTBP2, LTBP3, LTBP4, LTBR, LTC4S, LTF, LTK, LTN1, LTO1, LTV1, LUC7L, LUC7L2, LUC7L3, LUM, LURAP1, LURAP1L, LUZP1, LUZP2, LUZP4, LVRN, LXN, LY6D, LY6E, LY6G6C, LY6G6D, LY6G6F, LY6H, LY6K, LY6L, LY75
26. LY86, LY9, LY96, LYAR, LYG2, LYL1, LYN, LYNX1, LYPD1, LYPD2, LYPD3, LYPD4, LYPD5, LYPD6, LYPD6B, LYPD8, LYPLA1, LYPLA2, LYPLAL1, LYRM1, LYRM2, LYRM4, LYRM7, LYRM9, LYSET, LYSMD1, LYSMD2, LYSMD3, LYSMD4, LYST, LYVE1, LYZ, LYZL2, LYZL4, LYZL6, LZIC, LZTFL1, LZTR1, LZTS1, LZTS2, LZTS3, M1AP, M6PR, MAB21L1, MAB21L2, MAB21L4, MACC1, MACF1, MACIR, MACO1
27. MACROD1, MACROD2, MACROH2A1, MACROH2A2, MAD1L1, MAD2L1, MAD2L1BP, MAD2L2, MADCAM1, MADD, MAEA, MAEL, MAF, MAF1, MAFA, MAFB, MAFF, MAFG, MAFK, MAG, MAGEA1, MAGEA10, MAGEA11, MAGEA12, MAGEA2B, MAGEA3, MAGEA4, MAGEA6, MAGEA8, MAGEA9B, MAGEB1, MAGEB10, MAGEB17, MAGEB18, MAGEB2, MAGEB3, MAGEB4, MAGEB6, MAGEB6B, MAGEC1, MAGEC2, MAGED1, MAGED2, MAGED4, MAGEE1, MAGEF1, MAGEH1, MAGEL2, MAGI1, MAGI2
28. MAGI3, MAGIX, MAGT1, MAIP1, MAJIN, MAK, MAK16, MAL, MAL2, MALL, MALRD1, MALSU1, MALT1, MAMDC2, MAMDC4, MAML1, MAML2, MAML3, MAMLD1, MAMSTR, MAN1A1, MAN1A2, MAN1B1, MAN1C1, MAN2A1, MAN2A2, MAN2B1, MAN2B2, MAN2C1, MANBA, MANBAL, MANEA, MANEAL, MANF, MANSC1, MAOA, MAOB, MAP10, MAP1A, MAP1B, MAP1LC3A, MAP1LC3C, MAP1S, MAP2, MAP2K1, MAP2K2, MAP2K3, MAP2K4, MAP2K5, MAP2K6
29. MAP2K7, MAP3K1, MAP3K10, MAP3K11, MAP3K12, MAP3K13, MAP3K14, MAP3K15, MAP3K2, MAP3K20, MAP3K21, MAP3K3, MAP3K4, MAP3K5, MAP3K6, MAP3K7, MAP3K7CL, MAP3K8, MAP3K9, MAP4, MAP4K1, MAP4K2, MAP4K3, MAP4K4, MAP4K5, MAP6, MAP6D1, MAP7, MAP7D1, MAP7D2, MAP7D3, MAP9, MAPDA, MAPK1, MAPK10, MAPK11, MAPK12, MAPK13, MAPK14, MAPK15, MAPK1IP1L, MAPK3, MAPK4, MAPK6, MAPK7, MAPK8, MAPK8IP1, MAPK8IP2, MAPK8IP3, MAPK9
30. MAPKAP1, MAPKAPK2, MAPKAPK3, MAPKAPK5, MAPKBP1, MAPRE1, MAPRE2, MAPRE3, MAPT, MARCHF1, MARCHF10, MARCHF11, MARCHF2, MARCHF3, MARCHF5, MARCHF6, MARCHF7, MARCHF8, MARCHF9, MARCKS, MARCKSL1, MARCO, MARCOL, MARF1, MARK1, MARK2, MARK3, MARK4, MARS1, MARS2, MARVELD1, MARVELD2, MARVELD3, MASP1, MASP2, MAST1, MAST2, MAST3, MAST4, MASTL, MAT1A, MAT2A, MAT2B, MATCAP1, MATCAP2, MATK, MATN1, MATN2, MATN3, MATN4
31. MATR3, MAU2, MAVS, MAX, MAZ, MB, MB21D2, MBD1, MBD2, MBD3, MBD3L1, MBD4, MBD5, MBD6, MBIP, MBL2, MBLAC1, MBLAC2, MBNL1, MBNL2, MBNL3, MBOAT1, MBOAT2, MBOAT7, MBP, MBTD1, MBTPS1, MBTPS2, MC1R, MCAM, MCAT, MCC, MCCC1, MCCC2, MCCD1, MCEE, MCEMP1, MCF2, MCF2L, MCF2L2, MCFD2, MCHR1, MCIDAS, MCL1, MCM10, MCM2, MCM3, MCM3AP, MCM4, MCM5
32. MCM6, MCM7, MCM8, MCM9, MCMBP, MCMDC2, MCOLN1, MCOLN2, MCOLN3, MCPH1, MCRIP1, MCRIP2, MCRS1, MCTP1, MCTP2, MCTS1, MCTS2, MCU, MCUB, MCUR1, MDC1, MDFI, MDFIC, MDGA1, MDGA2, MDH1, MDH1B, MDH2, MDK, MDM1, MDM2, MDM4, MDN1, MDP1, ME1, ME2, ME3, MEA1, MEAF6, MEAK7, MECOM, MECP2, MECR, MED1, MED10, MED11, MED12, MED12L, MED13, MED13L
33. MED14, MED15, MED16, MED17, MED18, MED19, MED20, MED21, MED22, MED23, MED24, MED25, MED26, MED27, MED28, MED29, MED30, MED31, MED4, MED6, MED7, MED8, MED9, MEDAG, MEF2A, MEF2B, MEF2C, MEF2D, MEFV, MEGF10, MEGF11, MEGF6, MEGF8, MEGF9, MEIKIN, MEIOB, MEIOC, MEIS1, MEIS2, MEIS3, MELK, MELTF, MEMO1, MEN1, MENT, MEOX1, MEOX2, MEP1A, MEP1B, MEPCE
34. MEPE, MERTK, MESD, MESP1, MEST, MET, METAP1, METAP1D, METAP2, METRN, METRNL, METTL1, METTL13, METTL14, METTL15, METTL16, METTL17, METTL18, METTL21A, METTL21C, METTL22, METTL23, METTL25, METTL25B, METTL26, METTL27, METTL2A, METTL2B, METTL3, METTL4, METTL5, METTL6, METTL8, METTL9, MEX3A, MEX3B, MEX3C, MEX3D, MFAP1, MFAP2, MFAP3, MFAP3L, MFAP4, MFAP5, MFF, MFGE8, MFHAS1, MFI, MFN1, MFN2
35. MFNG, MFRP, MFSD1, MFSD10, MFSD11, MFSD12, MFSD13A, MFSD14A, MFSD14B, MFSD2A, MFSD2B, MFSD3, MFSD4A, MFSD4B, MFSD5, MFSD6, MFSD8, MFSD9, MGA, MGAM, MGAM2, MGARP, MGAT1, MGAT2, MGAT3, MGAT4A, MGAT4B, MGAT5, MGAT5B, MGLL, MGME1, MGMT, MGP, MGRN1, MGST1, MGST2, MGST3, MIA, MIA2, MIA3, MIB1, MIB2, MICA, MICAL1, MICAL2, MICAL3, MICALL1, MICALL2, MICB, MICOS10
36. MICOS13, MICU1, MICU2, MICU3, MID1, MID1IP1, MID2, MIDEAS, MIDN, MIEF1, MIEF2, MIEN1, MIER1, MIER2, MIER3, MIF, MIF4GD, MIGA1, MIGA2, MIIP, MILR1, MINAR1, MINDY1, MINDY2, MINDY3, MINDY4, MINK1, MINPP1, MIOS, MIOX, MIPEP, MIPOL1, MIS12, MIS18A, MIS18BP1, MISP, MISP3, MITD1, MITF, MIX23, MIXL1, MKI67, MKKS, MKLN1, MKNK1, MKNK2, MKRN1, MKRN2, MKRN2OS, MKRN3
37. MKRN4P, MKS1, MKX, MLANA, MLC1, MLEC, MLF1, MLF2, MLH1, MLH3, MLIP, MLKL, MLLT1, MLLT10, MLLT11, MLLT3, MLLT6, MLN, MLNR, MLPH, MLST8, MLX, MLXIP, MLXIPL, MLYCD, MMAA, MMAB, MMACHC, MMADHC, MMD, MME, MMEL1, MMGT1, MMP1, MMP10, MMP11, MMP12, MMP13, MMP14, MMP15, MMP16, MMP17, MMP19, MMP2, MMP23B, MMP24, MMP24OS, MMP25, MMP26, MMP28
38. MMP3, MMP7, MMP8, MMP9, MMRN1, MMRN2, MMS19, MMS22L, MMTAG2, MMUT, MN1, MNAT1, MND1, MNDA, MNS1, MNT, MNX1, MOAP1, MOB1A, MOB1B, MOB2, MOB3A, MOB3B, MOB3C, MOB4, MOBP, MOCOS, MOCS1, MOCS2, MOCS3, MOG, MOGAT2, MOGAT3, MOGS, MOK, MON1A, MON1B, MON2, MORC1, MORC2, MORC3, MORC4, MORF4L1, MORF4L2, MORN1, MORN2, MORN3, MORN4, MORN5, MOS
39. MOSPD1, MOSPD2, MOSPD3, MOV10, MOV10L1, MOXD1, MPC1, MPC1L, MPC2, MPDU1, MPDZ, MPEG1, MPG, MPHOSPH10, MPHOSPH6, MPHOSPH8, MPHOSPH9, MPI, MPIG6B, MPL, MPLKIP, MPND, MPO, MPP1, MPP2, MPP3, MPP4, MPP7, MPPE1, MPPED1, MPPED2, MPRIP, MPST, MPV17, MPV17L, MPV17L2, MPZ, MPZL1, MPZL2, MPZL3, MR1, MRAP2, MRAS, MRC1, MRC2, MRE11, MREG, MRFAP1, MRFAP1L1, MRFAP1L2
40. MRGBP, MRGPRF, MRI1, MRM1, MRM2, MRM3, MRNIP, MRO, MROH1, MROH2A, MROH2B, MROH6, MROH7, MROH8, MROH9, MRPL1, MRPL10, MRPL11, MRPL12, MRPL13, MRPL14, MRPL15, MRPL16, MRPL17, MRPL18, MRPL19, MRPL2, MRPL20, MRPL21, MRPL22, MRPL23, MRPL24, MRPL27, MRPL28, MRPL3, MRPL30, MRPL32, MRPL33, MRPL34, MRPL35, MRPL36, MRPL37, MRPL38, MRPL39, MRPL4, MRPL40, MRPL41, MRPL42, MRPL43, MRPL44
41. MRPL45, MRPL46, MRPL47, MRPL48, MRPL49, MRPL50, MRPL51, MRPL52, MRPL53, MRPL54, MRPL55, MRPL57, MRPL58, MRPL9, MRPS10, MRPS11, MRPS12, MRPS14, MRPS15, MRPS16, MRPS17, MRPS18A, MRPS18B, MRPS18C, MRPS2, MRPS21, MRPS22, MRPS23, MRPS24, MRPS25, MRPS26, MRPS27, MRPS28, MRPS30, MRPS31, MRPS33, MRPS34, MRPS35, MRPS5, MRPS6, MRPS7, MRPS9, MRRF, MRS2, MRTFA, MRTFB, MRTO4, MS4A1, MS4A10, MS4A12
42. MS4A2, MS4A3, MS4A4A, MS4A6A, MS4A6E, MS4A7, MSANTD2, MSANTD3, MSANTD4, MSANTD7, MSC, MSH2, MSH3, MSH4, MSH5, MSH6, MSI1, MSI2, MSL1, MSL2, MSL3, MSL3B, MSLN, MSMB, MSMO1, MSMP, MSN, MSR1, MSRA, MSRB1, MSRB2, MSRB3, MST1, MST1L, MST1R, MSTN, MSTO1, MSX1, MSX2, MT-ATP6, MT-ATP8, MT-CO1, MT-CO2, MT-CO3, MT-CYB, MT-ND1, MT-ND2, MT-ND3, MT-ND4, MT-ND4L
43. MT-ND5, MT-ND6, MT1A, MT1B, MT1DP, MT1E, MT1F, MT1G, MT1H, MT1L, MT1M, MT1X, MT2A, MT3, MT4, MTA1, MTA2, MTA3, MTAP, MTARC1, MTARC2, MTBP, MTCH1, MTCH2, MTCL1, MTCL2, MTCL3, MTCP1, MTDH, MTERF1, MTERF2, MTERF3, MTERF4, MTF1, MTF2, MTFMT, MTFP1, MTFR1, MTFR1L, MTFR2, MTG1, MTG2, MTHFD1, MTHFD1L, MTHFD2, MTHFD2L, MTHFR, MTHFS, MTHFSD, MTIF2
44. MTIF3, MTLN, MTM1, MTMR1, MTMR10, MTMR11, MTMR12, MTMR14, MTMR2, MTMR3, MTMR4, MTMR6, MTMR7, MTMR8, MTMR9, MTNAP1, MTO1, MTOR, MTPAP, MTPN, MTR, MTRES1, MTREX, MTRF1, MTRF1L, MTRFR, MTRR, MTSS1, MTSS2, MTTP, MTURN, MTUS1, MTUS2, MTX1, MTX2, MTX3, MUC1, MUC12, MUC13, MUC15, MUC16, MUC17, MUC19, MUC2, MUC20, MUC21, MUC3A, MUC3B, MUC4, MUC5AC
45. MUC5B, MUC6, MUC7, MUCL1, MUCL3, MUL1, MUS81, MUSK, MUSTN1, MUTYH, MVB12A, MVB12B, MVD, MVK, MVP, MX1, MX2, MXD1, MXD3, MXD4, MXI1, MXRA5, MXRA7, MXRA8, MYADM, MYB, MYBBP1A, MYBL1, MYBL2, MYBPC1, MYBPC2, MYBPC3, MYBPH, MYBPHL, MYC, MYCBP, MYCBP2, MYCBPAP, MYCL, MYCN, MYCT1, MYD88, MYDGF, MYEF2, MYG1, MYH1, MYH10, MYH11, MYH13, MYH14
46. MYH15, MYH16, MYH2, MYH3, MYH4, MYH6, MYH7, MYH7B, MYH8, MYH9, MYL1, MYL10, MYL11, MYL12A, MYL12B, MYL2, MYL3, MYL4, MYL5, MYL6, MYL6B, MYL7, MYL9, MYLIP, MYLK, MYLK2, MYLK3, MYLK4, MYNN, MYO10, MYO15A, MYO15B, MYO16, MYO18A, MYO18B, MYO19, MYO1A, MYO1B, MYO1C, MYO1D, MYO1E, MYO1F, MYO1G, MYO1H, MYO3A, MYO3B, MYO5A, MYO5B, MYO5C, MYO6
47. MYO7A, MYO7B, MYO9A, MYO9B, MYOC, MYOCD, MYOCOS, MYOD1, MYOF, MYOG, MYOM1, MYOM2, MYOM3, MYORG, MYOT, MYOZ1, MYOZ2, MYOZ3, MYPN, MYPOP, MYRF, MYRIP, MYSM1, MYT1, MYT1L, MYZAP, MZB1, MZF1, MZT1, MZT2A, MZT2B, Mgu, N4BP1, N4BP2, N4BP2L1, N4BP2L2, N4BP3, NAA10, NAA11, NAA15, NAA16, NAA20, NAA25, NAA30, NAA35, NAA38, NAA40, NAA50, NAA60, NAA80
48. NAAA, NAALAD2, NAALADL1, NAALADL2, NAB1, NAB2, NABP1, NABP2, NACA, NACA2, NACA4P, NACAD, NACC1, NACC2, NADK, NADK2, NADSYN1, NAE1, NAF1, NAGA, NAGK, NAGLU, NAGPA, NAGS, NAIF1, NAIP, NALCN, NALF1, NALF2, NAMPT, NANOS1, NANOS2, NANOS3, NANP, NANS, NAP1L1, NAP1L2, NAP1L3, NAP1L4, NAP1L5, NAPA, NAPB, NAPEPLD, NAPG, NAPRT, NAPSA, NARF, NARS1, NARS2, NASP
49. NAT1, NAT10, NAT14, NAT16, NAT2, NAT8, NAT8B, NAT8L, NAT9, NATD1, NAV1, NAV2, NAV3, NAXD, NAXE, NBAS, NBDY, NBEA, NBEAL1, NBEAL2, NBL1, NBN, NBPF1, NBPF14, NBPF20, NBPF26, NBR1, NCALD, NCAM1, NCAM2, NCAN, NCAPD2, NCAPD3, NCAPG, NCAPG2, NCAPH, NCAPH2, NCBP1, NCBP2, NCBP2AS2, NCBP3, NCCRP1, NCDN, NCEH1, NCF1, NCF1B, NCF1C, NCF2, NCF4, NCK1
50. NCK2, NCKAP1, NCKAP1L, NCKAP5, NCKAP5L, NCKIPSD, NCL, NCLN, NCMAP, NCOA1, NCOA2, NCOA3, NCOA4, NCOA5, NCOA6, NCOA7, NCOR1, NCOR2, NCR1, NCR2, NCR3, NCR3LG1, NCS1, NCSTN, NDC1, NDC80, NDE1, NDEL1, NDFIP1, NDFIP2, NDN, NDNF, NDOR1, NDP, NDRG1, NDRG2, NDRG3, NDRG4, NDST1, NDST2, NDST3, NDST4, NDUFA1, NDUFA10, NDUFA11, NDUFA12, NDUFA13, NDUFA2, NDUFA3, NDUFA4
51. NDUFA4L2, NDUFA5, NDUFA6, NDUFA7, NDUFA8, NDUFA9, NDUFAB1, NDUFAF1, NDUFAF2, NDUFAF3, NDUFAF4, NDUFAF5, NDUFAF6, NDUFAF7, NDUFAF8, NDUFB1, NDUFB10, NDUFB11, NDUFB2, NDUFB3, NDUFB4, NDUFB5, NDUFB6, NDUFB7, NDUFB8, NDUFB9, NDUFC1, NDUFC2, NDUFS1, NDUFS2, NDUFS3, NDUFS4, NDUFS5, NDUFS6, NDUFS7, NDUFS8, NDUFV1, NDUFV2, NDUFV3, NEB, NEBL, NECAB1, NECAB2, NECAB3, NECAP1, NECAP2, NECTIN1, NECTIN2, NECTIN3, NECTIN3-AS1
52. NECTIN4, NEDD1, NEDD4, NEDD4L, NEDD8, NEDD9, NEFH, NEFL, NEFM, NEGR1, NEIL1, NEIL2, NEIL3, NEK1, NEK10, NEK11, NEK2, NEK3, NEK4, NEK5, NEK6, NEK7, NEK8, NEK9, NELFA, NELFB, NELFCD, NELFE, NELL1, NELL2, NEMF, NEMP1, NEMP2, NENF, NEO1, NEPRO, NES, NET1, NETO1, NETO2, NEU1, NEU2, NEU3, NEU4, NEURL1, NEURL1B, NEURL2, NEURL3, NEURL4, NEUROD1
53. NEUROD2, NEUROD4, NEUROD6, NEUROG1, NEXMIF, NEXN, NF1, NF2, NFAM1, NFASC, NFAT5, NFATC1, NFATC2, NFATC2IP, NFATC3, NFATC4, NFE2, NFE2L1, NFE2L2, NFE2L3, NFIA, NFIB, NFIC, NFIL3, NFILZ, NFIX, NFKB1, NFKB2, NFKBIA, NFKBIB, NFKBID, NFKBIE, NFKBIL1, NFKBIZ, NFRKB, NFS1, NFU1, NFX1, NFXL1, NFYA, NFYB, NFYC, NGB, NGDN, NGEF, NGF, NGFR, NGLY1, NGRN, NHEJ1
54. NHERF1, NHERF2, NHERF4, NHLRC1, NHLRC2, NHLRC3, NHLRC4, NHP2, NHS, NHSL1, NHSL2, NHSL3, NIBAN1, NIBAN2, NIBAN3, NICN1, NICOL1, NID1, NID2, NIF3L1, NIFK, NIM1K, NIN, NINJ1, NINJ2, NINL, NIP7, NIPA1, NIPA2, NIPAL1, NIPAL2, NIPAL3, NIPAL4, NIPBL, NIPSNAP1, NIPSNAP2, NIPSNAP3A, NIPSNAP3B, NISCH, NIT1, NIT2, NKAIN3, NKAP, NKAPD1, NKAPL, NKD1, NKD2, NKG7, NKIRAS1, NKIRAS2
55. NKPD1, NKRF, NKTR, NKX1-2, NKX2-1, NKX2-2, NKX2-3, NKX2-4, NKX2-5, NKX2-8, NKX3-1, NKX3-2, NKX6-1, NKX6-2, NKX6-3, NLE1, NLGN1, NLGN2, NLGN3, NLGN4X, NLGN4Y, NLK, NLN, NLRC3, NLRC4, NLRC5, NLRP1, NLRP10, NLRP11, NLRP12, NLRP13, NLRP14, NLRP2, NLRP3, NLRP4, NLRP5, NLRP6, NLRP7, NLRP9, NLRX1, NMB, NMD3, NME1, NME2, NME3, NME4, NME5, NME6, NME7, NME8
56. NME9, NMES1, NMI, NMNAT1, NMNAT2, NMNAT3, NMRAL1, NMRK1, NMRK2, NMT1, NMT2, NMU, NNMT, NNT, NOA1, NOB1, NOBOX, NOC2L, NOC3L, NOC4L, NOCT, NOD1, NOD2, NODAL, NOG, NOL10, NOL11, NOL12, NOL3, NOL4, NOL4L, NOL6, NOL7, NOL8, NOL9, NOLC1, NOM1, NOMO1, NOMO2, NOMO3, NONO, NOP10, NOP14, NOP16, NOP2, NOP53, NOP56, NOP58, NOP9, NOPCHAP1
57. NOS1, NOS1AP, NOS2, NOS3, NOSIP, NOSTRIN, NOTCH1, NOTCH2, NOTCH3, NOTCH4, NOTUM, NOVA1, NOVA2, NOX1, NOX4, NOX5, NOXA1, NOXO1, NOXRED1, NPAS1, NPAS2, NPAS3, NPAS4, NPAT, NPB, NPC1, NPC1L1, NPC2, NPDC1, NPEPL1, NPEPPS, NPEPPSL1, NPFFR2, NPHP1, NPHP3, NPHP4, NPHS1, NPHS2, NPIPB15, NPL, NPLOC4, NPM1, NPM2, NPM3, NPNT, NPPA, NPPB, NPPC, NPR1, NPR2
58. NPR3, NPRL2, NPRL3, NPTN, NPTX1, NPTX2, NPTXR, NPVF, NPW, NPY, NPY1R, NPY2R, NQO1, NQO2, NR0B1, NR1D1, NR1D2, NR1H2, NR1H3, NR1H4, NR1I2, NR1I3, NR2C1, NR2C2, NR2C2AP, NR2E1, NR2E3, NR2F1, NR2F2, NR2F6, NR3C1, NR3C2, NR4A1, NR4A2, NR4A3, NR5A1, NR5A2, NR6A1, NRAC, NRAP, NRARP, NRAS, NRBF2, NRBP1, NRBP2, NRCAM, NRDC, NRDE2, NREP, NRF1
59. NRG1, NRG2, NRG3, NRGN, NRIP1, NRIP2, NRIP3, NRK, NRL, NRM, NRN1, NRN1L, NRP1, NRP2, NRROS, NRSN1, NRSN2, NRXN1, NRXN2, NRXN3, NSA2, NSD1, NSD2, NSD3, NSDHL, NSF, NSFL1C, NSG1, NSG2, NSL1, NSMAF, NSMCE1, NSMCE2, NSMCE3, NSMCE4A, NSMF, NSRP1, NSUN2, NSUN3, NSUN4, NSUN5, NSUN6, NSUN7, NT5C, NT5C1A, NT5C1B, NT5C2, NT5C3A, NT5C3B, NT5DC1
60. NT5DC2, NT5DC3, NT5DC4, NT5E, NT5M, NTAN1, NTAQ1, NTF3, NTHL1, NTM, NTMT1, NTN1, NTN3, NTN4, NTN5, NTNG1, NTNG2, NTPCR, NTRK1, NTRK2, NTRK3, NTS, NTSR1, NUAK1, NUAK2, NUB1, NUBP1, NUBP2, NUBPL, NUCB1, NUCB2, NUCKS1, NUDC, NUDCD1, NUDCD2, NUDCD3, NUDT1, NUDT10, NUDT12, NUDT13, NUDT14, NUDT15, NUDT16, NUDT16L1, NUDT18, NUDT19, NUDT2, NUDT21, NUDT22, NUDT3
61. NUDT4, NUDT5, NUDT6, NUDT7, NUDT8, NUDT9, NUF2, NUFIP1, NUFIP2, NUGGC, NUMA1, NUMB, NUMBL, NUP107, NUP133, NUP153, NUP155, NUP160, NUP188, NUP205, NUP210, NUP210L, NUP214, NUP35, NUP37, NUP42, NUP43, NUP50, NUP54, NUP58, NUP62, NUP62CL, NUP85, NUP88, NUP93, NUP98, NUPR1, NUPR2, NUS1, NUSAP1, NUTF2, NUTM1, NVL, NWD1, NWD2, NXF1, NXF2B, NXF3, NXN, NXNL1
62. NXNL2, NXPE1, NXPE2, NXPE3, NXPE4, NXPH1, NXPH2, NXPH3, NXPH4, NXT1, NXT2, NYAP1, NYAP2, NYNRIN, NYX, O00370, OAF, OARD1, OAS1, OAS2, OAS3, OASL, OAT, OAZ1, OAZ2, OAZ3, OBI1, OBP2A, OBP2B, OBSCN, OBSL1, OCA2, OCC1, OCEL1, OCIAD1, OCIAD2, OCLN, OCRL, ODAD1, ODAD2, ODAD3, ODAD4, ODAM, ODC1, ODF1, ODF2, ODF2L, ODR4, OFD1, OGA
63. OGDH, OGDHL, OGFOD1, OGFOD2, OGFOD3, OGFR, OGFRL1, OGG1, OGN, OGT, OIP5, OIT3, OLA1, OLAH, OLFM1, OLFM2, OLFM3, OLFM4, OLFML1, OLFML2A, OLFML2B, OLFML3, OLIG1, OLIG2, OLR1, OMA1, OMD, OMG, OMP, ONECUT1, ONECUT2, ONECUT3, OOEP, OOSP2, OPA1, OPA3, OPALIN, OPCML, OPHN1, OPLAH, OPN1SW, OPN3, OPRD1, OPRK1, OPRL1, OPRM1, OPRPN, OPTC, OPTN, OR51E2
64. ORAI1, ORAI2, ORAI3, ORC1, ORC2, ORC3, ORC4, ORC5, ORC6, ORM1, ORM2, ORMDL1, ORMDL2, ORMDL3, OS9, OSBP, OSBP2, OSBPL10, OSBPL11, OSBPL1A, OSBPL2, OSBPL3, OSBPL5, OSBPL6, OSBPL7, OSBPL8, OSBPL9, OSCAR, OSCP1, OSER1, OSGEP, OSGEPL1, OSGIN1, OSGIN2, OSM, OSMR, OSR1, OSR2, OSTC, OSTF1, OSTM1, OSTN, OTC, OTOA, OTOF, OTOG, OTOGL, OTOP2, OTOP3, OTP
65. OTUB1, OTUB2, OTUD1, OTUD3, OTUD4, OTUD5, OTUD6A, OTUD6B, OTUD7A, OTUD7B, OTULIN, OTULINL, OTX1, OTX2, OVCA2, OVCH1, OVCH2, OVGP1, OVOL1, OVOL2, OXA1L, OXCT1, OXCT2, OXER1, OXLD1, OXNAD1, OXR1, OXSM, OXSR1, OXT, OXTR, P2RX1, P2RX2, P2RX3, P2RX4, P2RX5, P2RX7, P2RY1, P2RY10, P2RY11, P2RY12, P2RY13, P2RY14, P2RY2, P2RY4, P2RY6, P2RY8, P3H1, P3H2, P3H3
66. P3H4, P3R3URF, P4HA1, P4HA2, P4HA3, P4HB, P4HTM, PA2G4, PAAF1, PAAT, PABIR1, PABIR2, PABIR3, PABPC1, PABPC1L, PABPC1L2A, PABPC3, PABPC4, PABPC4L, PABPC5, PABPN1, PABPN1L, PACC1, PACRG, PACRGL, PACS1, PACS2, PACSIN1, PACSIN2, PACSIN3, PADI1, PADI2, PADI3, PADI4, PADI6, PAEP, PAF1, PAFAH1B1, PAFAH1B2, PAFAH1B3, PAFAH2, PAG1, PAGE1, PAGE2, PAGE2B, PAGE4, PAGE5, PAGR1, PAH, PAICS
67. PAIP1, PAIP2, PAIP2B, PAK1, PAK1IP1, PAK2, PAK3, PAK4, PAK5, PAK6, PALB2, PALD1, PALLD, PALM, PALM2AKAP2, PALM3, PALMD, PALS1, PALS2, PAM, PAM16, PAMR1, PAN2, PAN3, PANK1, PANK2, PANK3, PANK4, PANX1, PANX2, PAOX, PAPLN, PAPOLA, PAPOLB, PAPOLG, PAPPA, PAPPA2, PAPSS1, PAPSS2, PAQR3, PAQR4, PAQR5, PAQR6, PAQR7, PAQR8, PAQR9, PARD3, PARD3B, PARD6A, PARD6B
68. PARD6G, PARG, PARK7, PARL, PARM1, PARN, PARP1, PARP10, PARP11, PARP12, PARP14, PARP15, PARP16, PARP2, PARP3, PARP4, PARP8, PARP9, PARPBP, PARS2, PARVA, PARVB, PARVG, PASD1, PASK, PATE1, PATE2, PATE3, PATE4, PATJ, PATL1, PATL2, PATZ1, PAWR, PAX1, PAX2, PAX3, PAX5, PAX6, PAX7, PAX8, PAX9, PAXBP1, PAXIP1, PAXX, PBDC1, PBK, PBLD, PBRM1, PBX1
69. PBX2, PBX3, PBX4, PBXIP1, PC, PCARE, PCBD1, PCBD2, PCBP1, PCBP2, PCBP3, PCBP4, PCCA, PCCB, PCDH1, PCDH10, PCDH11X, PCDH12, PCDH15, PCDH17, PCDH18, PCDH19, PCDH20, PCDH7, PCDH8, PCDH9, PCDHA1, PCDHA10, PCDHA11, PCDHA12, PCDHA13, PCDHA2, PCDHA3, PCDHA4, PCDHA5, PCDHA6, PCDHA8, PCDHAC2, PCDHB1, PCDHB10, PCDHB11, PCDHB12, PCDHB13, PCDHB14, PCDHB15, PCDHB16, PCDHB2, PCDHB3, PCDHB4, PCDHB5
70. PCDHB6, PCDHB7, PCDHB8, PCDHB9, PCDHGA1, PCDHGA10, PCDHGA11, PCDHGA12, PCDHGA2, PCDHGA3, PCDHGA4, PCDHGA5, PCDHGA6, PCDHGA7, PCDHGA9, PCDHGB1, PCDHGB2, PCDHGB3, PCDHGB4, PCDHGB5, PCDHGB6, PCDHGB7, PCDHGC3, PCDHGC4, PCDHGC5, PCED1A, PCED1B, PCF11, PCGF1, PCGF2, PCGF3, PCGF5, PCGF6, PCID2, PCIF1, PCK1, PCK2, PCLAF, PCLO, PCM1, PCMT1, PCMTD1, PCMTD2, PCNA, PCNP, PCNT, PCNX1, PCNX2, PCNX3, PCNX4
71. PCOLCE, PCOLCE2, PCP2, PCP4, PCP4L1, PCSK1, PCSK1N, PCSK2, PCSK4, PCSK5, PCSK6, PCSK7, PCSK9, PCTP, PCYOX1, PCYOX1L, PCYT1A, PCYT1B, PCYT2, PDAP1, PDC, PDCD1, PDCD10, PDCD11, PDCD1LG2, PDCD2, PDCD2L, PDCD4, PDCD5, PDCD6, PDCD6IP, PDCD7, PDCL, PDCL2, PDCL3, PDE10A, PDE11A, PDE12, PDE1A, PDE1B, PDE1C, PDE2A, PDE3A, PDE3B, PDE4A, PDE4B, PDE4C, PDE4D, PDE4DIP, PDE5A
72. PDE6A, PDE6B, PDE6C, PDE6D, PDE7A, PDE7B, PDE8A, PDE8B, PDE9A, PDF, PDGFA, PDGFB, PDGFC, PDGFD, PDGFRA, PDGFRB, PDGFRL, PDHA1, PDHA2, PDHB, PDHX, PDIA2, PDIA3, PDIA4, PDIA5, PDIA6, PDIK1L, PDILT, PDK1, PDK2, PDK3, PDK4, PDLIM1, PDLIM2, PDLIM3, PDLIM4, PDLIM5, PDLIM7, PDP1, PDP2, PDPK1, PDPN, PDPR, PDRG1, PDS5A, PDS5B, PDSS1, PDSS2, PDX1, PDXDC1

Category: Proteomics identification (part 3 of 5)